# SHLD1
Organism: Homo sapiens
Identifier: Q8IYI0
Protein name: Shieldin complex subunit 1

Regulation collected from pathway and interaction resources:
1. AR (Androgen receptor) regulates transcription of SHLD1 [HTRIdb; PMID 20610535]
2. FOXP3 (Forkhead box protein P3) regulates transcription of SHLD1 [HTRIdb; PMID 20554955]

Intercellular roles and location: intracellular